Curated chemical-gene interactions, Comparative Toxicogenomics Database
Organism: Mus musculus

Effects on cell and tissue processes:
- the compound results in decreased apoptotic DNA fragmentation, in Spleen, T-Lymphocytes, Cells, Cultured (PMID 8376790)
- the compound results in decreased apoptotic process, in Spleen, T-Lymphocytes, Cells, Cultured (PMID 8376790)

Compound: N-(2-guanidinoethyl)-5-isoquinolinesulfonamide (MeSH C043204)
